Left side:
- 1-octadecanoyl-2-(5Z,8Z,11Z,14Z)-eicosatetraenoyl-sn-glycero-3-phospho-1D-myo-inositol 4-phosphate [1-stearoyl-2-arachidonoyl-sn-glycero-3-phospho-1D-myo-inositol 4-phosphate(3−)]: CHEBI:77136; formula C47H81O16P2, charge -3; SMILES CCCCC/C=C\C/C=C\C/C=C\C/C=C\CCCC(=O)O[C@H](COC(=O)CCCCCCCCCCCCCCCCC)COP(=O)([O-])O[C@H]1[C@H](O)[C@@H](O)[C@H](OP(=O)([O-])[O-])[C@@H](O)[C@H]1O
- ATP [ATP(4−)]: CHEBI:30616; formula C10H12N5O13P3, charge -4; SMILES Nc1ncnc2c1ncn2[C@@H]1O[C@H](COP(=O)([O-])OP(=O)([O-])OP(=O)([O-])[O-])[C@@H](O)[C@H]1O
Right side:
- 1-octadecanoyl-2-(5Z,8Z,11Z,14Z)-eicosatetraenoyl-sn-glycero-3-phospho-1D-myo-inositol 4,5-bisphosphate [1-stearoyl-2-arachidonoyl-sn-glycero-3-phospho-1D-myo-inositol 4,5-biphosphate(5−)]: CHEBI:77137; formula C47H80O19P3, charge -5; SMILES CCCCC/C=C\C/C=C\C/C=C\C/C=C\CCCC(=O)O[C@H](COC(=O)CCCCCCCCCCCCCCCCC)COP(=O)([O-])O[C@@H]1[C@H](O)[C@H](O)[C@@H](OP(=O)([O-])[O-])[C@H](OP(=O)([O-])[O-])[C@H]1O
- ADP [ADP(3−)]: CHEBI:456216; formula C10H12N5O10P2, charge -3; SMILES Nc1ncnc2c1ncn2[C@@H]1O[C@H](COP(=O)([O-])OP(=O)([O-])[O-])[C@@H](O)[C@H]1O
- H(+) [hydron]: CHEBI:15378; formula H, charge 1; SMILES [H+]
Reaction SMILES (left to right): CCCCC/C=C\C/C=C\C/C=C\C/C=C\CCCC(=O)O[C@H](COC(=O)CCCCCCCCCCCCCCCCC)COP(=O)([O-])O[C@H]1[C@H](O)[C@@H](O)[C@H](OP(=O)([O-])[O-])[C@@H](O)[C@H]1O.NC1=NC=NC2=C1N=CN2[C@@H]1O[C@H](COP(=O)([O-])OP(=O)([O-])OP(=O)([O-])[O-])[C@@H](O)[C@H]1O>>CCCCC/C=C\C/C=C\C/C=C\C/C=C\CCCC(=O)O[C@H](COC(=O)CCCCCCCCCCCCCCCCC)COP(=O)([O-])O[C@@H]1[C@H](O)[C@H](O)[C@@H](OP(=O)([O-])[O-])[C@H](OP(=O)([O-])[O-])[C@H]1O.NC1=NC=NC2=C1N=CN2[C@@H]1O[C@H](COP(=O)([O-])OP(=O)([O-])[O-])[C@@H](O)[C@H]1O.[H+]
Status: approved, chemically balanced.

Enzymes curated in Swiss-Prot (10 proteins, 4 organisms):
- Homo sapiens (Human): PIP5K1B, Phosphatidylinositol 4-phosphate 5-kinase type-1 beta (O14986; physiological direction left-to-right; by similarity); PIP5K1C, Phosphatidylinositol 4-phosphate 5-kinase type-1 gamma (O60331; physiological direction left-to-right; experimental; PMID:22942276); PIP5K1A, Phosphatidylinositol 4-phosphate 5-kinase type-1 alpha (Q99755; physiological direction left-to-right; experimental; PMID:21477596, PMID:22942276)
- Mus musculus (Mouse): Pip5k1c, Phosphatidylinositol 4-phosphate 5-kinase type-1 gamma (O70161; physiological direction left-to-right; by similarity); Pip5k1b, Phosphatidylinositol 4-phosphate 5-kinase type-1 beta (P70181; physiological direction left-to-right; experimental; PMID:22942276); Pip5k1a, Phosphatidylinositol 4-phosphate 5-kinase type-1 alpha (P70182; physiological direction left-to-right; by similarity)
- Gallus gallus (Chicken): PIP5K1B, Phosphatidylinositol 4-phosphate 5-kinase type-1 beta (Q5ZJ58; physiological direction left-to-right; by similarity)
- Rattus norvegicus (Rat): Pip5k1a, Phosphatidylinositol 4-phosphate 5-kinase type-1 alpha (D3ZSI8; physiological direction left-to-right; by similarity); Pip5k1b, Phosphatidylinositol 4-phosphate 5-kinase type-1 beta (Q5CZZ9; physiological direction left-to-right; by similarity); Pip5k1c, Phosphatidylinositol 4-phosphate 5-kinase type-1 gamma (Q5I6B8; physiological direction left-to-right; by similarity)

Literature: PMID:22942276, PMID:21477596

These participants make up RHEA:40363: 1-octadecanoyl-2-(5Z,8Z,11Z,14Z)-eicosatetraenoyl-sn-glycero-3-phospho-1D-myo-inositol 4-phosphate + ATP = 1-octadecanoyl-2-(5Z,8Z,11Z,14Z)-eicosatetraenoyl-sn-glycero-3-phospho-1D-myo-inositol 4,5-bisphosphate + ADP + H(+)
Gene Ontology function: GO:0016308 1-phosphatidylinositol-4-phosphate 5-kinase activity
Specific form of: a 1,2-diacyl-sn-glycero-3-phospho-(1D-myo-inositol 4-phosphate) + ATP = a 1,2-diacyl-sn-glycero-3-phospho-(1D-myo-inositol-4,5-bisphosphate) + ADP + H(+) (RHEA:14425)
